Stabilization and accumulation of cytoplasmic beta-catenin (Canonical) ( Drosophila Wingless/Wnt signaling pathway Diagram )
Source: INOH, through Pathway Commons. Organism: Homo sapiens.
Genes (23): APC, AXIN1, AXIN2, CTNNB1, DVL1, DVL1P1, DVL2, DVL3, FRAT1, FRAT2, FZD1, FZD10, FZD2, FZD3, FZD4, FZD5, FZD6, FZD7, FZD8, FZD9, GSK3B, LRP5, LRP6
Pathway Commons derived these pairs by rule from the database's reactions. Any PMIDs belong to those reactions, and may not test the pair. Where INOH names a whole class, such as kinases, every member is listed, tested or not.

Binary relations derived from the pathway's reactions:
- Found in complexes with one another: AXIN1, DVL1, GSK3B [PMID 10906131, 11157977, 11818547, 14681455, 15972957, 23169527 and 3 more].
- Found in complexes with one another: AXIN2, DVL1, GSK3B [PMID 14681455, 23169527, 25200911].
- Found in complexes with one another: DVL1, FRAT1, GSK3B [PMID 14681455].
- Found in complexes with one another: DVL1, FRAT2, GSK3B [PMID 14681455].
- Found in complexes with one another: DVL1, FZD1.
- Found in complexes with one another: DVL1, FZD10.
- Found in complexes with one another: DVL1, FZD2.
- Found in complexes with one another: DVL1, FZD3.
- Found in complexes with one another: DVL1, FZD4.
- Found in complexes with one another: DVL1, FZD5.
- Found in complexes with one another: DVL1, FZD6.
- Found in complexes with one another: DVL1, FZD7.
- Found in complexes with one another: DVL1, FZD8.
- Found in complexes with one another: DVL1, FZD9.
- Found in complexes with one another: AXIN1, DVL1P1, GSK3B.
- Found in complexes with one another: AXIN2, DVL1P1.
- Found in complexes with one another: DVL1P1, FRAT1.
- Found in complexes with one another: DVL1P1, FRAT2.
- Found in complexes with one another: DVL1P1, FZD1.
- Found in complexes with one another: DVL1P1, FZD10.
- Found in complexes with one another: DVL1P1, FZD2.
- Found in complexes with one another: DVL1P1, FZD3.
- Found in complexes with one another: DVL1P1, FZD4.
- Found in complexes with one another: DVL1P1, FZD5.
- Found in complexes with one another: DVL1P1, FZD6.
- Found in complexes with one another: DVL1P1, FZD7.
- Found in complexes with one another: DVL1P1, FZD8.
- Found in complexes with one another: DVL1P1, FZD9.
- Found in complexes with one another: AXIN1, DVL2, GSK3B.
- Found in complexes with one another: AXIN2, DVL2.
- Found in complexes with one another: DVL2, FRAT1.
- Found in complexes with one another: DVL2, FRAT2.
- Found in complexes with one another: DVL2, FZD1.
- Found in complexes with one another: DVL2, FZD10.
- Found in complexes with one another: DVL2, FZD2.
- Found in complexes with one another: DVL2, FZD3.
- Found in complexes with one another: DVL2, FZD4.
- Found in complexes with one another: DVL2, FZD5.
- Found in complexes with one another: DVL2, FZD6.
- Found in complexes with one another: DVL2, FZD7.
- Found in complexes with one another: DVL2, FZD8.
- Found in complexes with one another: DVL2, FZD9.
- Found in complexes with one another: AXIN1, DVL3, GSK3B.
- Found in complexes with one another: AXIN2, DVL3.
- Found in complexes with one another: DVL3, FRAT1.
- Found in complexes with one another: DVL3, FRAT2.
- Found in complexes with one another: DVL3, FZD1.
- Found in complexes with one another: DVL3, FZD10.
- Found in complexes with one another: DVL3, FZD2.
- Found in complexes with one another: DVL3, FZD3.
- Found in complexes with one another: DVL3, FZD4.
- Found in complexes with one another: DVL3, FZD5.
- Found in complexes with one another: DVL3, FZD6.
- Found in complexes with one another: DVL3, FZD7.
- Found in complexes with one another: DVL3, FZD8.
- Found in complexes with one another: DVL3, FZD9.
- Found in complexes with one another: APC, AXIN1, CTNNB1, GSK3B [PMID 10906131, 11157977, 11818547, 14681455, 16188939, 23169527 and 2 more].
- Found in complexes with one another: AXIN1, LRP5.
- Found in complexes with one another: AXIN1, LRP6.
- Found in complexes with one another: APC, AXIN2, CTNNB1 [PMID 14681455, 23169527, 25200911].
- Found in complexes with one another: AXIN2, LRP5.
- Found in complexes with one another: AXIN2, LRP6.